Hydrogen sulfide biosynthesis in Shewanella pealeana (strain ATCC 700345 / ANG-SQ1)

Class: Sulfur metabolism

Sub-pathway: sulfite from sulfate
Step 1 of 3: Sulfate adenylyltransferase subunit 2, gene cysD (Spea_0663), UniProt A8H0A3, EC 2.7.7.4
  sulfate + ATP + H(+) = adenosine 5'-phosphosulfate + diphosphate [RHEA:18133]
  Evidence for the pathway: by sequence model
Step 2 of 3: Adenylyl-sulfate kinase, gene cysC (Spea_0666), UniProt A8H0A6, EC 2.7.1.25
  adenosine 5'-phosphosulfate + ATP = 3'-phosphoadenylyl sulfate + ADP + H(+) [RHEA:24152]
  Function: Catalyzes the synthesis of activated sulfate.
  Evidence for the pathway: by sequence model

Sub-pathway: hydrogen sulfide from sulfite (NADPH route)
Step 1 of 1: Sulfite reductase [NADPH] hemoprotein beta-component, gene cysI (Spea_0654), UniProt A8H094, EC 1.8.1.2
  hydrogen sulfide + 3 NADP(+) + 3 H2O = sulfite + 3 NADPH + 4 H(+) [RHEA:13801]
  Cofactors: siroheme, [4Fe-4S] cluster
  Evidence for the pathway: by sequence model
